Organism: Homo sapiens
Modification: phosphorylation

Substrates and sites (the sources may list a subunit or partner of the modifying enzyme):
1. ARPP19: Ser62 [PhosphoSite, REACH, Reactome, SIGNOR, Sparser; PMID 21164014, 26872783, 32085646, 33842550]
2. ENSA: Ser67 [PhosphoSite, REACH, Reactome, SIGNOR, Sparser; PMID 21164014, 26653855, 26872783, 32085646, 33758202]
3. [this protein]: Ser875 [RLIMS-P, SIGNOR; PMID 22354989, 26872783]

Enzyme: MASTL
Protein name: Serine/threonine-protein kinase greatwall